N-(1-azabicyclo(2.2.2)oct-3-yl)furo(2,3-c)pyridine-5-carboxamide
Homo sapiens, Comparative Toxicogenomics Database, MeSH C513163

Interactions in context:
- N-(1-azabicyclo(2.2.2)oct-3-yl)furo(2,3-c)pyridine-5-carboxamide inhibits the reaction [Lipopolysaccharides results in increased expression of IL1B mRNA] (PMID 27766701)
- N-(1-azabicyclo(2.2.2)oct-3-yl)furo(2,3-c)pyridine-5-carboxamide inhibits the reaction [Lipopolysaccharides results in increased expression of IL1B protein] (PMID 27766701)
